Organism: Homo sapiens
Category: Metabolic

Proteins
Cytochrome P450 3A4 (CYP3A4, P08684)

Compounds and other labels in the diagram
Liver; Midodrine; Moclobemide

Summary
Metabolites of Template6MB2 are predicted with biotransformer.

References
PMID 35536252, PMID 11181494, PMID 3460094, PMID 3267210

Pathway: Moclobemide Predicted Metabolism Pathway (SMP0174883, PW176566)